MNXR169691: reaction in the MetaNetX namespace

Reaction: reduced [NADPH--hemoprotein reductase] + O2 + deoxycholate = oxidized [NADPH--hemoprotein reductase] + 1beta-hydroxydeoxycholate + H2O
Not balanced or not checked.

The same reaction in each source database:
- Rhea 51464: deoxycholate + reduced [NADPH--hemoprotein reductase] + O2 = 1beta-hydroxydeoxycholate + oxidized [NADPH--hemoprotein reductase] + H2O + H(+)
